Dermatan-sulfate epimerase (gene DSE, UniProt Q9UL01, HMDBP09166, locus 6q22); also called Chondroitin-glucuronate 5-epimerase, DS epimerase, SART-2, Squamous cell carcinoma antigen recognized by T-cells 2

Organism: Homo sapiens
Type: enzyme
EC: 5.1.3.19
Location: Membrane; Multi-pass membrane protein (Potential)
General function: Involved in chondroitin-glucuronate 5-epimerase activity
Specific function: Converts D-glucuronic acid to L-iduronic acid (IdoUA) residues.

Reactions
Chondroitin D-glucuronate = dermatan L-iduronate (experimental data)
Chondroitin = Dermatan (experimental data; R04104)

Associated metabolites
D-Glucurono-6,3-lactone; Dermatan sulfate; Iduronic acid; Chondroitin; D-Glucuronic acid; Chondroitin D-glucuronate; dermatan L-iduronate

Pathways
chondroitin sulfate biosynthesis; Glycosaminoglycan biosynthesis - chondroitin sulfate / dermatan sulfate (map00532); heparan sulfate biosynthesis

Gene Ontology
Biological process: carbohydrate metabolic process; dermatan sulfate biosynthetic process; chondroitin sulfate metabolic process; heparan sulfate proteoglycan biosynthetic process; chondroitin sulfate biosynthetic process
Cellular component: Golgi membrane; integral to membrane; endoplasmic reticulum
Molecular function: chondroitin-glucuronate 5-epimerase activity

References
PMID 14574404, PMID 15489334, PMID 10679095, PMID 16505484